Receptor: Acvr2a+Bmpr1a
Organism: Mus musculus

Ligands in cell-cell communication lists:
1. Bmp2 (Bone morphogenetic protein 2): listed by LIANA mouse consensus
2. Bmp4 (Bone morphogenetic protein 4): listed by LIANA mouse consensus
3. Bmp5 (Bone morphogenetic protein 5): listed by LIANA mouse consensus
4. Bmp6 (Bone morphogenetic protein 6): listed by LIANA mouse consensus
5. Bmp7 (Bone morphogenetic protein 7): listed by LIANA mouse consensus
6. Bmp8a (Bone morphogenetic protein 8A): listed by LIANA mouse consensus
7. Gdf5 (Growth/differentiation factor 5): listed by LIANA mouse consensus
8. Gdf6 (Growth/differentiation factor 6): listed by LIANA mouse consensus
9. Gdf7 (Growth/differentiation factor 7): listed by LIANA mouse consensus